Organism: Dictyostelium discoideum (Social amoeba)

Sub-pathway: phosphatidylglycerol from CDP-diacylglycerol
Step 1 of 2: Probable CDP-diacylglycerol--glycerol-3-phosphate 3-phosphatidyltransferase, gene pgs1, UniProt Q7KWX2, EC 2.7.8.5
  a CDP-1,2-diacyl-sn-glycerol + sn-glycerol 3-phosphate = a 1,2-diacyl-sn-glycero-3-phospho-(1'-sn-glycero-3'-phosphate) + CMP + H(+) [RHEA:12593]
  Function: Functions in the biosynthesis of the anionic phospholipids phosphatidylglycerol and cardiolipin.

Pathway: phosphatidylglycerol biosynthesis (phospholipid metabolism) in Dictyostelium discoideum (Social amoeba).
